Reaction catalysed:
- a 1,2-diacyl-sn-glycero-3-phospho-(1D-myo-inositol) + H2O = a 2-acyl-sn-glycero-3-phospho-D-myo-inositol + a fatty acid + H(+)
- a 1,2-diacyl-sn-glycero-3-phosphate + H2O = a 2-acyl-sn-glycerol 3-phosphate + a fatty acid + H(+)
Rhea reactions: a 1,2-diacyl-sn-glycero-3-phospho-(1D-myo-inositol) + H2O = a 2-acyl-sn-glycero-3-phospho-D-myo-inositol + a fatty acid + H(+) (RHEA:35263); a 1,2-diacyl-sn-glycero-3-phosphate + H2O = a 2-acyl-sn-glycerol 3-phosphate + a fatty acid + H(+) (RHEA:44648)
Pathways recorded on its proteins:
- Phospholipid metabolism; phosphatidylinositol metabolism (3)

Swiss-Prot proteins (3 in 3 organisms):
- Bos taurus (Bovine): DDHD1 (O46606)
- Homo sapiens (Human): DDHD1 (Q8NEL9)
- Mus musculus (Mouse): Ddhd1 (Q80YA3)

This is EC 3.1.1.118, phospholipid sn-1 acylhydrolase.
Other names: PA-PLA1; phosphatidic acid-preferring phospholipase A1; phospholipase DDHD1
Class: Hydrolases (EC 3.-.-.-) > Acting on ester bonds (EC 3.1.-.-) > Carboxylic ester hydrolases (EC 3.1.1.-)
Comments:
- The human enzyme shows broad specificity, and has a preference for phosphatidate over other phospholipids.
- Unlike EC 3.1.1.32 it is also active against phosphatidylinositol.
- It is not active toward acyl groups linked at the sn-2 position.
